Ctnnb1-Lef1-Vdr complex
Organism: Mus musculus
Source: CORUM 5.0

Subunits:
Ctnnb1
Lef1
Vdr